Organism: Homo sapiens

Ligands in cell-cell communication lists:
COL1A1 (Collagen alpha-1(I) chain): listed by CellTalkDB, ConnectomeDB2025, EMBRACE (via LIANA), HPMR (via LIANA), LRdb, NicheNet v1, NicheNet v2, OmniPath ligrecextra, Ramilowski 2015, Raredon 2019, connectomeDB2020, iTALK; secreted ligand; inferred from the human pair; literature supported; stimulation; Collagens; PMID 7688313, 10464311, 11856343, 11359786, 2156854
COL1A2 (Collagen alpha-2(I) chain): listed by CellTalkDB, ConnectomeDB2025, EMBRACE (via LIANA), LRdb, NicheNet v2, OmniPath ligrecextra, Ramilowski 2015, connectomeDB2020, iTALK; secreted ligand; putative; stimulation; PMID 32196115, 30632962, 10464311
CLEC11A (C-type lectin domain family 11 member A): listed by ConnectomeDB2025, LIANA consensus, NicheNet v2, connectomeDB2020; secreted ligand; PMID 30632962
COL13A1 (Collagen alpha-1(XIII) chain): listed by ConnectomeDB2025, NicheNet v2; PMID 33306155
COL2A1 (Collagen alpha-1(II) chain): listed by NicheNet v1, NicheNet v2
COL10A1 (Collagen alpha-1(X) chain): listed by NicheNet v2
COL11A1 (Collagen alpha-1(XI) chain): listed by NicheNet v2
COL11A2 (Collagen alpha-2(XI) chain): listed by NicheNet v2
COL12A1 (Collagen alpha-1(XII) chain): listed by NicheNet v2
COL14A1 (Collagen alpha-1(XIV) chain): listed by NicheNet v2
COL15A1 (Collagen alpha-1(XV) chain): listed by NicheNet v2
COL16A1 (Collagen alpha-1(XVI) chain): listed by NicheNet v2
COL17A1 (Collagen alpha-1(XVII) chain): listed by NicheNet v2
COL18A1 (Collagen alpha-1(XVIII) chain): listed by NicheNet v2
COL19A1 (Collagen alpha-1(XIX) chain): listed by NicheNet v2
COL20A1 (Collagen alpha-1(XX) chain): listed by NicheNet v2
COL21A1 (Collagen alpha-1(XXI) chain): listed by NicheNet v2
COL22A1 (Collagen alpha-1(XXII) chain): listed by NicheNet v2
COL24A1 (Collagen alpha-1(XXIV) chain): listed by NicheNet v2
COL26A1 (Collagen alpha-1(XXVI) chain): listed by NicheNet v2
COL27A1 (Collagen alpha-1(XXVII) chain): listed by NicheNet v2
COL28A1 (Collagen alpha-1(XXVIII) chain): listed by NicheNet v2
COL3A1 (Collagen alpha-1(III) chain): listed by NicheNet v2
COL4A1 (Collagen alpha-1(IV) chain): listed by NicheNet v2
COL4A2 (Collagen alpha-2(IV) chain): listed by NicheNet v2
COL4A3 (Collagen alpha-3(IV) chain): listed by NicheNet v2
COL4A4 (Collagen alpha-4(IV) chain): listed by NicheNet v2
COL4A5 (Collagen alpha-5(IV) chain): listed by NicheNet v2
COL4A6 (Collagen alpha-6(IV) chain): listed by NicheNet v2
COL5A1 (Collagen alpha-1(V) chain): listed by NicheNet v2
COL5A2 (Collagen alpha-2(V) chain): listed by NicheNet v2
COL5A3 (Collagen alpha-3(V) chain): listed by NicheNet v2
COL6A1 (Collagen alpha-1(VI) chain): listed by NicheNet v2
COL6A2 (Collagen alpha-2(VI) chain): listed by NicheNet v2
COL6A3 (Collagen alpha-3(VI) chain): listed by NicheNet v2
COL6A5 (Collagen alpha-5(VI) chain): listed by NicheNet v2
COL6A6 (Collagen alpha-6(VI) chain): listed by NicheNet v2
COL7A1 (Collagen alpha-1(VII) chain): listed by NicheNet v2
COL8A1 (Collagen alpha-1(VIII) chain): listed by NicheNet v2
COL8A2 (Collagen alpha-2(VIII) chain): listed by NicheNet v2
COL9A1 (Collagen alpha-1(IX) chain): listed by NicheNet v2
COL9A2 (Collagen alpha-2(IX) chain): listed by NicheNet v2
COL9A3 (Collagen alpha-3(IX) chain): listed by NicheNet v2
ITGB1 (Integrin beta-1): listed by NicheNet v1; predicted

Receptor: ITGA11
Protein name: Integrin alpha-11